CDS1 (Homo sapiens): relations recorded in Recon X
These relations were computed from reaction records, so a cited paper may support only one of the underlying steps.

CDS1 catalyses a step that follows the step catalysed by AGPAT1 [PMID 3718705, 9115637, 9212163, 9407135, 9461603, 15367102 and 8 more]; AGPAT2 [PMID 3718705, 9115637, 9212163, 9407135, 9461603, 15367102 and 8 more]; AGPAT4 [PMID 3718705, 9115637, 9212163, 9407135, 9461603, 15367102 and 8 more]; AGPAT5 [PMID 3718705, 9115637, 9212163, 9407135, 9461603, 15367102 and 8 more]; CMPK1 [PMID 10462544, 11912132]; CTPS1 [PMID 3718705, 9115637, 9407135, 10899599, 16179339, 16820675]; CTPS2 [PMID 3718705, 9115637, 9407135, 10899599, 16179339, 16820675]; DGKA [PMID 9115637]; DGKB [PMID 9115637]; DGKD [PMID 9115637]; DGKG [PMID 9115637]; DGKH [PMID 9115637]; DGKI [PMID 9115637]; DGKQ [PMID 9115637]; DGKZ [PMID 9115637]; GPAT4 [PMID 3718705, 9212163, 9407135, 9461603, 15367102, 16495223 and 7 more]; NME1 [PMID 9115637, 9924799]; NME2 [PMID 9115637, 9924799]; NME3 [PMID 9115637]; NME6 [PMID 9115637]; PLD2 [PMID 3135804, 3718705, 8530346, 9115637, 9395408, 9407135 and 2 more]; QPRT [PMID 422125, 1577759, 4288894, 4803836, 9689047].
CDS1 catalyses a step that precedes the step catalysed by CDIPT [PMID 2425833, 3718705, 8110188, 9115637, 9407135]; CRLS1 [PMID 9115637, 10799718, 16457353]; PGS1 [PMID 9115637, 10799718].
CDS1 controls consumption of CTP(4-) [PMID 3718705, 9115637, 9407135]; phosphatidate(2-) [PMID 3718705, 9407135].
CDS1 controls production of CDP-diacylglycerol(2-) [PMID 3718705, 9407135].